MNXR151707: GTP:5-hydroxy-L-lysine O-phosphotransferase

Reaction: GDP + (5R)-5-phosphooxy-L-lysine = GTP + 5-Hydroxylysine
Not balanced or not checked.
Compounds:
- GDP (MNXM1103285; chebi:58189), C10H12N5O11P2, charge -3, SMILES NC1=NC2=C(N=CN2[C@@H]2O[C@H](COP(=O)([O-])OP(=O)([O-])[O-])[C@@H](O)[C@H]2O)C(=O)N1
- (5R)-5-phosphooxy-L-lysine (MNXM1105994; chebi:57882), C6H14N2O6P, charge -1, SMILES [NH3+]C[C@@H](CC[C@H]([NH3+])C(=O)[O-])OP(=O)([O-])[O-]
- GTP (MNXM1103553; chebi:37565), C10H12N5O14P3, charge -4, SMILES NC1=NC2=C(N=CN2[C@@H]2O[C@H](COP(=O)([O-])OP(=O)([O-])OP(=O)([O-])[O-])[C@@H](O)[C@H]2O)C(=O)N1
- 5-Hydroxylysine (MNXM730027; seedM:cpd00889), C7H14N3O3*2, charge 1, SMILES [*]NC(=O)[C@H](CC[C@@H](O)C[NH3+])NC([*])=O
EC numbers: 2.7.1.81 (hydroxylysine kinase)

The same reaction in each source database:
- ModelSEED rxn02422 (GTP:5-hydroxy-L-lysine O-phosphotransferase; R03378): GTP + 5-Hydroxylysine = GDP + 5-Phosphonooxy-L-lysine
